MNXR104722: D-tartrate exchange

Reaction: (S,S)-tartrate (MNXM7948) [side 1] = (S,S)-tartrate (MNXM7948) [side 2]
Mass and charge balanced. Transport between compartments.
Compounds:
- (S,S)-tartrate (MNXM7948; chebi:30927), C4H4O6, charge -2, SMILES O=C([O-])[C@@H](O)[C@H](O)C(=O)[O-]

The same reaction in each source database:
- BiGG EX_tartr__D_e (D-tartrate exchange): D-tartrate [model boundary] = D-tartrate [extracellular]
- BiGG TARTRDtex (D-tartrate transport via diffusion (extracellular to periplasm)): D-tartrate [periplasm] = D-tartrate [extracellular]
- BiGG TARTRDtpp (D Tartrate facilitated transport periplasm): D-tartrate [cytosol] = D-tartrate [periplasm]
- BiGG TARTR_D_Et (D-tartrate transport (transport mechanism unknown - evidence from biolog data)): D-tartrate [cytosol] = D-tartrate [extracellular]
- Rhea 35199: (S,S)-tartrate(out) = (S,S)-tartrate(in)
